Ortholog: protein JTB
KEGG ortholog K28000
Symbol: JTB

## Functional classification
- KEGG Orthology (KO) > Brite Hierarchies > Protein families: genetic information processing > Chromosome and associated proteins
- Chromosome and associated proteins > Eukaryotic type > Centromeric chromatin formation proteins > Kinetochore proteins > CPC (chromosomal passenger complex)

## Genes in model organisms
- Homo sapiens (human): JTB
- Mus musculus (house mouse): Jtb
- Drosophila melanogaster (fruit fly): JTBR
- Rattus norvegicus (rat): Jtb
- Danio rerio (zebrafish): jtb

## References
- Platica O et al. PAR, a novel androgen regulated gene, ubiquitously expressed in normal and malignant cells. Int J Oncol 16:1055-61 (2000) doi:10.3892/ijo.16.5.1055
